Glyceraldehyde-3-phosphate dehydrogenase (gene GAPA, UniProt Q9ZKT0, HMDBP13129); also called GAPDH, NAD-dependent glyceraldehyde-3-phosphate dehydrogenase

Organism: Helicobacter pylori J99
EC: 1.2.1.12
Specific function: Catalyzes the oxidative phosphorylation of glyceraldehyde 3-phosphate (G3P) to 1,3-bisphosphoglycerate (BPG) using the cofactor NAD. The first reaction step involves the formation of a hemiacetal intermediate between G3P and a cysteine residue, and this hemiacetal intermediate is then oxidized to a thioester, with concomitant reduction of NAD to NADH. The reduced NADH is then exchanged with the second NAD, and the thioester is attacked by a nucleophilic inorganic phosphate to produce BPG.
Domains: Gp_dh_C (PF02800), Gp_dh_N (PF00044)

Reactions
reaction R01061 (experimental data)

Pathways
Biosynthesis of amino acids (map01230); Biosynthesis of secondary metabolites (map01110); Carbon metabolism (map01200); glycolysis; Glycolysis / Gluconeogenesis (map00010); Microbial metabolism in diverse environments (map01120)

Associated metabolites
Hemiacetal

Gene Ontology
Biological process: glucose metabolic process; glycolysis
Cellular component: cytoplasm
Molecular function: glyceraldehyde-3-phosphate dehydrogenase (NAD+) (phosphorylating) activity; NADP binding; NAD binding

References
PMID 9923682